Ulonivirine (USAN)
KEGG drug D12288

Properties
Formula: C18H8ClF6N5O3
Exact mass: 491.022
Mol weight: 491.7312

Efficacy
Antiviral, Reverse transcriptase inhibitor

Targets
HIV-1 reverse transcriptase

Pathways of the targets
Viral genome structure (ko03230)
Viral replication (ko03240)
Viral life cycle - HIV-1 (ko03250)

Classification
Antimicrobials > Antivirals > Genome replication inhibitor > HIV reverse transcriptase inhibitor

Cross-references
CAS: 1591823-76-5
